Organism: Claviceps purpurea (strain 20.1) (Ergot fungus) (Sphacelia segetum)

Member: Cytochrome P450 monooxygenase cloA, gene cloA, UniProt M1WEN7, EC 1.-.-.-
  Cofactors: heme
  Location: Membrane; Single-pass membrane protein
  Function: Cytochrome P450 monooxygenase; part of the gene cluster that mediates the biosynthesis of fungal ergot alkaloid (PubMed:10071219, PubMed:14700635, PubMed:14732265, PubMed:15904941, PubMed:17308187, PubMed:17720822). DmaW catalyzes the first step of ergot alkaloid biosynthesis by condensing dimethylallyl diphosphate (DMAP) and tryptophan to form 4-dimethylallyl-L-tryptophan (PubMed:14732265). The second step is catalyzed by the methyltransferase easF that methylates 4-dimethylallyl-L-tryptophan in the presence of S-adenosyl-L-methionine, resulting in the formation of 4-dimethylallyl-L-abrine (By similarity). The catalase easC and the FAD-dependent oxidoreductase easE then transform 4-dimethylallyl-L-abrine to chanoclavine-I which is further oxidized by easD in the presence of NAD(+), resulting in the formation of chanoclavine-I aldehyde (PubMed:20118373, PubMed:21409592). Agroclavine dehydrogenase easG then mediates the conversion of chanoclavine-I aldehyde to agroclavine via a non-enzymatic adduct reaction: the substrate is an iminium intermediate that is formed spontaneously from chanoclavine-I aldehyde in the presence of glutathione (PubMed:20735127, PubMed:21494745). The presence of easA is not required to complete this reaction (PubMed:21494745). Further conversion of agroclavine to paspalic acid is a two-step process involving oxidation of agroclavine to elymoclavine and of elymoclavine to paspalic acid, the second step being performed by the elymoclavine oxidase cloA (PubMed:16538694, PubMed:17720822). Paspalic acid is then further converted to D-lysergic acid (PubMed:15904941). Ergopeptines are assembled from D-lysergic acid and three different amino acids by the D-lysergyl-peptide-synthetases composed each of a monomudular and a trimodular nonribosomal peptide synthetase subunit (PubMed:14700635, PubMed:15904941). LpsB and lpsC encode the monomodular subunits responsible for D-lysergic acid activation and incorporation into the ergopeptine backbone (PubMed:14700635). LpsA1 and A2 subunits encode the trimodular nonribosomal peptide synthetase assembling the tripeptide portion of ergopeptines (PubMed:14700635). LpsA1 is responsible for formation of the major ergopeptine, ergotamine, and lpsA2 for alpha-ergocryptine, the minor ergopeptine of the total alkaloid mixture elaborated by C.purpurea (PubMed:17560817, PubMed:19139103). D-lysergyl-tripeptides are assembled by the nonribosomal peptide synthetases and released as N-(D-lysergyl-aminoacyl)-lactams (PubMed:24361048). Cyclolization of the D-lysergyl-tripeptides is performed by the Fe(2+)/2-ketoglutarate-dependent dioxygenase easH which introduces a hydroxyl group into N-(D-lysergyl-aminoacyl)-lactam at alpha-C of the aminoacyl residue followed by spontaneous condensation with the terminal lactam carbonyl group (PubMed:24361048).
  Evidence for the pathway: experimental (PMID:16538694)
Member: Tryptophan dimethylallyltransferase 1, gene dmaW, UniProt M1WA41, EC 2.5.1.34
  dimethylallyl diphosphate + L-tryptophan = 4-(3-methylbut-2-enyl)-L-tryptophan + diphosphate [RHEA:14173] PMID:14732265
  Function: Tryptophan dimethylallyltransferase; part of the gene cluster that mediates the biosynthesis of fungal ergot alkaloid (PubMed:10071219, PubMed:14700635, PubMed:14732265, PubMed:15904941, PubMed:17308187, PubMed:17720822). DmaW catalyzes the first step of ergot alkaloid biosynthesis by condensing dimethylallyl diphosphate (DMAP) and tryptophan to form 4-dimethylallyl-L-tryptophan (PubMed:14732265). The second step is catalyzed by the methyltransferase easF that methylates 4-dimethylallyl-L-tryptophan in the presence of S-adenosyl-L-methionine, resulting in the formation of 4-dimethylallyl-L-abrine (By similarity). The catalase easC and the FAD-dependent oxidoreductase easE then transform 4-dimethylallyl-L-abrine to chanoclavine-I which is further oxidized by easD in the presence of NAD(+), resulting in the formation of chanoclavine-I aldehyde (PubMed:20118373, PubMed:21409592). Agroclavine dehydrogenase easG then mediates the conversion of chanoclavine-I aldehyde to agroclavine via a non-enzymatic adduct reaction: the substrate is an iminium intermediate that is formed spontaneously from chanoclavine-I aldehyde in the presence of glutathione (PubMed:20735127, PubMed:21494745). The presence of easA is not required to complete this reaction (PubMed:21494745). Further conversion of agroclavine to paspalic acid is a two-step process involving oxidation of agroclavine to elymoclavine and of elymoclavine to paspalic acid, the second step being performed by the elymoclavine oxidase cloA (PubMed:16538694, PubMed:17720822). Paspalic acid is then further converted to D-lysergic acid (PubMed:15904941). Ergopeptines are assembled from D-lysergic acid and three different amino acids by the D-lysergyl-peptide-synthetases composed each of a monomudular and a trimodular nonribosomal peptide synthetase subunit (PubMed:14700635, PubMed:15904941). LpsB and lpsC encode the monomodular subunits responsible for D-lysergic acid activation and incorporation into the ergopeptine backbone (PubMed:14700635). LpsA1 and A2 subunits encode the trimodular nonribosomal peptide synthetase assembling the tripeptide portion of ergopeptines (PubMed:14700635). LpsA1 is responsible for formation of the major ergopeptine, ergotamine, and lpsA2 for alpha-ergocryptine, the minor ergopeptine of the total alkaloid mixture elaborated by C.purpurea (PubMed:17560817, PubMed:19139103). D-lysergyl-tripeptides are assembled by the nonribosomal peptide synthetases and released as N-(D-lysergyl-aminoacyl)-lactams (PubMed:24361048). Cyclolization of the D-lysergyl-tripeptides is performed by the Fe(2+)/2-ketoglutarate-dependent dioxygenase easH which introduces a hydroxyl group into N-(D-lysergyl-aminoacyl)-lactam at alpha-C of the aminoacyl residue followed by spontaneous condensation with the terminal lactam carbonyl group (PubMed:24361048).
  Evidence for the pathway: experimental (PMID:14732265)
Member: Tryptophan dimethylallyltransferase 2, gene dmaW2, UniProt Q9C141, EC 2.5.1.34
  dimethylallyl diphosphate + L-tryptophan = 4-(3-methylbut-2-enyl)-L-tryptophan + diphosphate [RHEA:14173]
  Function: Catalyzes the first step of ergot alkaloid biosynthesis. Ergot alkaloids, which are produced by endophyte fungi, can enhance plant host fitness, but also cause livestock toxicosis to host plants (By similarity).
Member: Catalase easC, gene easC, UniProt M1WA44, EC 1.11.-.-
  Cofactors: heme
  Function: Catalase; part of the gene cluster that mediates the biosynthesis of fungal ergot alkaloid (PubMed:14700635, PubMed:14732265, PubMed:15904941, PubMed:17308187, PubMed:17720822). DmaW catalyzes the first step of ergot alkaloid biosynthesis by condensing dimethylallyl diphosphate (DMAP) and tryptophan to form 4-dimethylallyl-L-tryptophan (PubMed:14732265). The second step is catalyzed by the methyltransferase easF that methylates 4-dimethylallyl-L-tryptophan in the presence of S-adenosyl-L-methionine, resulting in the formation of 4-dimethylallyl-L-abrine (By similarity). The catalase easC and the FAD-dependent oxidoreductase easE then transform 4-dimethylallyl-L-abrine to chanoclavine-I which is further oxidized by easD in the presence of NAD(+), resulting in the formation of chanoclavine-I aldehyde (PubMed:20118373, PubMed:21409592). Agroclavine dehydrogenase easG then mediates the conversion of chanoclavine-I aldehyde to agroclavine via a non-enzymatic adduct reaction: the substrate is an iminium intermediate that is formed spontaneously from chanoclavine-I aldehyde in the presence of glutathione (PubMed:20735127, PubMed:21494745). The presence of easA is not required to complete this reaction (PubMed:21494745). Further conversion of agroclavine to paspalic acid is a two-step process involving oxidation of agroclavine to elymoclavine and of elymoclavine to paspalic acid, the second step being performed by the elymoclavine oxidase cloA (PubMed:16538694, PubMed:17720822). Paspalic acid is then further converted to D-lysergic acid (PubMed:15904941). Ergopeptines are assembled from D-lysergic acid and three different amino acids by the D-lysergyl-peptide-synthetases composed each of a monomudular and a trimodular nonribosomal peptide synthetase subunit (PubMed:14700635, PubMed:15904941). LpsB and lpsC encode the monomodular subunits responsible for D-lysergic acid activation and incorporation into the ergopeptine backbone (PubMed:14700635). LpsA1 and A2 subunits encode the trimodular nonribosomal peptide synthetase assembling the tripeptide portion of ergopeptines (PubMed:14700635). LpsA1 is responsible for formation of the major ergopeptine, ergotamine, and lpsA2 for alpha-ergocryptine, the minor ergopeptine of the total alkaloid mixture elaborated by C.purpurea (PubMed:17560817, PubMed:19139103). D-lysergyl-tripeptides are assembled by the nonribosomal peptide synthetases and released as N-(D-lysergyl-aminoacyl)-lactams (PubMed:24361048). Cyclolization of the D-lysergyl-tripeptides is performed by the Fe(2+)/2-ketoglutarate-dependent dioxygenase easH which introduces a hydroxyl group into N-(D-lysergyl-aminoacyl)-lactam at alpha-C of the aminoacyl residue followed by spontaneous condensation with the terminal lactam carbonyl group (PubMed:24361048).
  Evidence for the pathway: curator inference (PMID:15904941)
Member: Chanoclavine-I dehydrogenase easD, gene easD, UniProt M1VVW5, EC 1.1.1.332
  chanoclavine-I + NAD(+) = chanoclavine-I aldehyde + NADH + H(+) [RHEA:33891]
  Function: Chanoclavine-I dehydrogenase; part of the gene cluster that mediates the biosynthesis of fungal ergot alkaloid (PubMed:10071219, PubMed:14700635, PubMed:14732265, PubMed:15904941, PubMed:17308187, PubMed:17720822). DmaW catalyzes the first step of ergot alkaloid biosynthesis by condensing dimethylallyl diphosphate (DMAP) and tryptophan to form 4-dimethylallyl-L-tryptophan (PubMed:14732265). The second step is catalyzed by the methyltransferase easF that methylates 4-dimethylallyl-L-tryptophan in the presence of S-adenosyl-L-methionine, resulting in the formation of 4-dimethylallyl-L-abrine (By similarity). The catalase easC and the FAD-dependent oxidoreductase easE then transform 4-dimethylallyl-L-abrine to chanoclavine-I which is further oxidized by easD in the presence of NAD(+), resulting in the formation of chanoclavine-I aldehyde (PubMed:20118373, PubMed:21409592). Agroclavine dehydrogenase easG then mediates the conversion of chanoclavine-I aldehyde to agroclavine via a non-enzymatic adduct reaction: the substrate is an iminium intermediate that is formed spontaneously from chanoclavine-I aldehyde in the presence of glutathione (PubMed:20735127, PubMed:21494745). The presence of easA is not required to complete this reaction (PubMed:21494745). Further conversion of agroclavine to paspalic acid is a two-step process involving oxidation of agroclavine to elymoclavine and of elymoclavine to paspalic acid, the second step being performed by the elymoclavine oxidase cloA (PubMed:16538694, PubMed:17720822). Paspalic acid is then further converted to D-lysergic acid (PubMed:15904941). Ergopeptines are assembled from D-lysergic acid and three different amino acids by the D-lysergyl-peptide-synthetases composed each of a monomudular and a trimodular nonribosomal peptide synthetase subunit (PubMed:14700635, PubMed:15904941). LpsB and lpsC encode the monomodular subunits responsible for D-lysergic acid activation and incorporation into the ergopeptine backbone (PubMed:14700635). LpsA1 and A2 subunits encode the trimodular nonribosomal peptide synthetase assembling the tripeptide portion of ergopeptines (PubMed:14700635). LpsA1 is responsible for formation of the major ergopeptine, ergotamine, and lpsA2 for alpha-ergocryptine, the minor ergopeptine of the total alkaloid mixture elaborated by C.purpurea (PubMed:17560817, PubMed:19139103). D-lysergyl-tripeptides are assembled by the nonribosomal peptide synthetases and released as N-(D-lysergyl-aminoacyl)-lactams (PubMed:24361048). Cyclolization of the D-lysergyl-tripeptides is performed by the Fe(2+)/2-ketoglutarate-dependent dioxygenase easH which introduces a hydroxyl group into N-(D-lysergyl-aminoacyl)-lactam at alpha-C of the aminoacyl residue followed by spontaneous condensation with the terminal lactam carbonyl group (PubMed:24361048).
  Evidence for the pathway: curator inference (PMID:15904941)
Member: FAD-linked oxidoreductase easE, gene easE, UniProt M1W0X9, EC 1.-.-.-
  Cofactors: FAD
  Function: FAD-linked oxidoreductase; part of the gene cluster that mediates the biosynthesis of fungal ergot alkaloid (PubMed:10071219, PubMed:14700635, PubMed:14732265, PubMed:15904941, PubMed:17308187, PubMed:17720822). DmaW catalyzes the first step of ergot alkaloid biosynthesis by condensing dimethylallyl diphosphate (DMAP) and tryptophan to form 4-dimethylallyl-L-tryptophan (PubMed:14732265). The second step is catalyzed by the methyltransferase easF that methylates 4-dimethylallyl-L-tryptophan in the presence of S-adenosyl-L-methionine, resulting in the formation of 4-dimethylallyl-L-abrine (By similarity). The catalase easC and the FAD-dependent oxidoreductase easE then transform 4-dimethylallyl-L-abrine to chanoclavine-I which is further oxidized by easD in the presence of NAD(+), resulting in the formation of chanoclavine-I aldehyde (PubMed:20118373, PubMed:21409592). Agroclavine dehydrogenase easG then mediates the conversion of chanoclavine-I aldehyde to agroclavine via a non-enzymatic adduct reaction: the substrate is an iminium intermediate that is formed spontaneously from chanoclavine-I aldehyde in the presence of glutathione (PubMed:20735127, PubMed:21494745). The presence of easA is not required to complete this reaction (PubMed:21494745). Further conversion of agroclavine to paspalic acid is a two-step process involving oxidation of agroclavine to elymoclavine and of elymoclavine to paspalic acid, the second step being performed by the elymoclavine oxidase cloA (PubMed:16538694, PubMed:17720822). Paspalic acid is then further converted to D-lysergic acid (PubMed:15904941). Ergopeptines are assembled from D-lysergic acid and three different amino acids by the D-lysergyl-peptide-synthetases composed each of a monomudular and a trimodular nonribosomal peptide synthetase subunit (PubMed:14700635, PubMed:15904941). LpsB and lpsC encode the monomodular subunits responsible for D-lysergic acid activation and incorporation into the ergopeptine backbone (PubMed:14700635). LpsA1 and A2 subunits encode the trimodular nonribosomal peptide synthetase assembling the tripeptide portion of ergopeptines (PubMed:14700635). LpsA1 is responsible for formation of the major ergopeptine, ergotamine, and lpsA2 for alpha-ergocryptine, the minor ergopeptine of the total alkaloid mixture elaborated by C.purpurea (PubMed:17560817, PubMed:19139103). D-lysergyl-tripeptides are assembled by the nonribosomal peptide synthetases and released as N-(D-lysergyl-aminoacyl)-lactams (PubMed:24361048). Cyclolization of the D-lysergyl-tripeptides is performed by the Fe(2+)/2-ketoglutarate-dependent dioxygenase easH which introduces a hydroxyl group into N-(D-lysergyl-aminoacyl)-lactam at alpha-C of the aminoacyl residue followed by spontaneous condensation with the terminal lactam carbonyl group (PubMed:24361048).
  Evidence for the pathway: experimental (PMID:20118373)
Member: 4-dimethylallyltryptophan N-methyltransferase easF, gene easF, UniProt M1W5Z7, EC 2.1.1.261
  4-(3-methylbut-2-enyl)-L-tryptophan + S-adenosyl-L-methionine = 4-(3-methylbut-2-enyl)-L-abrine + S-adenosyl-L-homocysteine + H(+) [RHEA:34435]
  Evidence for the pathway: curator inference (PMID:10071219)
Member: Agroclavine dehydrogenase, gene easG, UniProt M1WEN5, EC 1.5.1.46
  agroclavine + NADP(+) = didehydroagroclavine + NADPH + H(+) [RHEA:34059] PMID:21494745
  Evidence for the pathway: experimental (PMID:21494745)
Member: Dioxygenase easH, gene easH, UniProt G8GV69, EC 1.14.11.-
  Cofactors: Fe cation
  Function: Dioxygenase; part of the gene cluster that mediates the biosynthesis of fungal ergot alkaloid (PubMed:14700635, PubMed:14732265, PubMed:15904941, PubMed:17308187, PubMed:17720822). DmaW catalyzes the first step of ergot alkaloid biosynthesis by condensing dimethylallyl diphosphate (DMAP) and tryptophan to form 4-dimethylallyl-L-tryptophan (PubMed:14732265). The second step is catalyzed by the methyltransferase easF that methylates 4-dimethylallyl-L-tryptophan in the presence of S-adenosyl-L-methionine, resulting in the formation of 4-dimethylallyl-L-abrine (By similarity). The catalase easC and the FAD-dependent oxidoreductase easE then transform 4-dimethylallyl-L-abrine to chanoclavine-I which is further oxidized by easD in the presence of NAD(+), resulting in the formation of chanoclavine-I aldehyde (PubMed:20118373, PubMed:21409592). Agroclavine dehydrogenase easG then mediates the conversion of chanoclavine-I aldehyde to agroclavine via a non-enzymatic adduct reaction: the substrate is an iminium intermediate that is formed spontaneously from chanoclavine-I aldehyde in the presence of glutathione (PubMed:20735127, PubMed:21494745). The presence of easA is not required to complete this reaction (PubMed:21494745). Further conversion of agroclavine to paspalic acid is a two-step process involving oxidation of agroclavine to elymoclavine and of elymoclavine to paspalic acid, the second step being performed by the elymoclavine oxidase cloA (PubMed:16538694, PubMed:17720822). Paspalic acid is then further converted to D-lysergic acid (PubMed:15904941). Ergopeptines are assembled from D-lysergic acid and three different amino acids by the D-lysergyl-peptide-synthetases composed each of a monomudular and a trimodular nonribosomal peptide synthetase subunit (PubMed:14700635, PubMed:15904941). LpsB and lpsC encode the monomodular subunits responsible for D-lysergic acid activation and incorporation into the ergopeptine backbone (PubMed:14700635). LpsA1 and A2 subunits encode the trimodular nonribosomal peptide synthetase assembling the tripeptide portion of ergopeptines (PubMed:14700635). LpsA1 is responsible for formation of the major ergopeptine, ergotamine, and lpsA2 for alpha-ergocryptine, the minor ergopeptine of the total alkaloid mixture elaborated by C.purpurea (PubMed:17560817, PubMed:19139103). D-lysergyl-tripeptides are assembled by the nonribosomal peptide synthetases and released as N-(D-lysergyl-aminoacyl)-lactams (PubMed:24361048). Cyclolization of the D-lysergyl-tripeptides is performed by the Fe(2+)/2-ketoglutarate-dependent dioxygenase easH which introduces a hydroxyl group into N-(D-lysergyl-aminoacyl)-lactam at alpha-C of the aminoacyl residue followed by spontaneous condensation with the terminal lactam carbonyl group (PubMed:24361048).
  Evidence for the pathway: experimental (PMID:24361048)
Member: D-lysergyl-peptide-synthetase subunit 1, gene lpsA1, UniProt M1W0X8, EC 2.3.1.-
  Function: D-lysergyl-peptide-synthetase subunit 1; part of the gene cluster that mediates the biosynthesis of fungal ergot alkaloid (PubMed:10071219, PubMed:14700635, PubMed:14732265, PubMed:15904941, PubMed:17308187, PubMed:17720822). DmaW catalyzes the first step of ergot alkaloid biosynthesis by condensing dimethylallyl diphosphate (DMAP) and tryptophan to form 4-dimethylallyl-L-tryptophan (PubMed:14732265). The second step is catalyzed by the methyltransferase easF that methylates 4-dimethylallyl-L-tryptophan in the presence of S-adenosyl-L-methionine, resulting in the formation of 4-dimethylallyl-L-abrine (By similarity). The catalase easC and the FAD-dependent oxidoreductase easE then transform 4-dimethylallyl-L-abrine to chanoclavine-I which is further oxidized by easD in the presence of NAD(+), resulting in the formation of chanoclavine-I aldehyde (PubMed:20118373, PubMed:21409592). Agroclavine dehydrogenase easG then mediates the conversion of chanoclavine-I aldehyde to agroclavine via a non-enzymatic adduct reaction: the substrate is an iminium intermediate that is formed spontaneously from chanoclavine-I aldehyde in the presence of glutathione (PubMed:20735127, PubMed:21494745). The presence of easA is not required to complete this reaction (PubMed:21494745). Further conversion of agroclavine to paspalic acid is a two-step process involving oxidation of agroclavine to elymoclavine and of elymoclavine to paspalic acid, the second step being performed by the elymoclavine oxidase cloA (PubMed:16538694, PubMed:17720822). Paspalic acid is then further converted to D-lysergic acid (PubMed:15904941). Ergopeptines are assembled from D-lysergic acid and three different amino acids by the D-lysergyl-peptide-synthetases composed each of a monomudular and a trimodular nonribosomal peptide synthetase subunit (PubMed:14700635, PubMed:15904941). LpsB and lpsC encode the monomodular subunits responsible for D-lysergic acid activation and incorporation into the ergopeptine backbone (PubMed:14700635). LpsA1 and A2 subunits encode the trimodular nonribosomal peptide synthetase assembling the tripeptide portion of ergopeptines (PubMed:14700635). LpsA1 is responsible for formation of the major ergopeptine, ergotamine, and lpsA2 for alpha-ergocryptine, the minor ergopeptine of the total alkaloid mixture elaborated by C.purpurea (PubMed:17560817, PubMed:19139103). D-lysergyl-tripeptides are assembled by the nonribosomal peptide synthetases and released as N-(D-lysergyl-aminoacyl)-lactams (PubMed:24361048). Cyclolization of the D-lysergyl-tripeptides is performed by the Fe(2+)/2-ketoglutarate-dependent dioxygenase easH which introduces a hydroxyl group into N-(D-lysergyl-aminoacyl)-lactam at alpha-C of the aminoacyl residue followed by spontaneous condensation with the terminal lactam carbonyl group (PubMed:24361048).
  Evidence for the pathway: experimental (PMID:19139103)
Member: D-lysergyl-peptide-synthetase subunit 1, gene lpsA2, UniProt M1W5Z4, EC 2.3.1.-
  Function: D-lysergyl-peptide-synthetase subunit 1; part of the gene cluster that mediates the biosynthesis of fungal ergot alkaloid (PubMed:14700635, PubMed:14732265, PubMed:15904941, PubMed:17308187, PubMed:17720822). DmaW catalyzes the first step of ergot alkaloid biosynthesis by condensing dimethylallyl diphosphate (DMAP) and tryptophan to form 4-dimethylallyl-L-tryptophan (PubMed:14732265). The second step is catalyzed by the methyltransferase easF that methylates 4-dimethylallyl-L-tryptophan in the presence of S-adenosyl-L-methionine, resulting in the formation of 4-dimethylallyl-L-abrine (By similarity). The catalase easC and the FAD-dependent oxidoreductase easE then transform 4-dimethylallyl-L-abrine to chanoclavine-I which is further oxidized by easD in the presence of NAD(+), resulting in the formation of chanoclavine-I aldehyde (PubMed:20118373, PubMed:21409592). Agroclavine dehydrogenase easG then mediates the conversion of chanoclavine-I aldehyde to agroclavine via a non-enzymatic adduct reaction: the substrate is an iminium intermediate that is formed spontaneously from chanoclavine-I aldehyde in the presence of glutathione (PubMed:20735127, PubMed:21494745). The presence of easA is not required to complete this reaction (PubMed:21494745). Further conversion of agroclavine to paspalic acid is a two-step process involving oxidation of agroclavine to elymoclavine and of elymoclavine to paspalic acid, the second step being performed by the elymoclavine oxidase cloA (PubMed:16538694, PubMed:17720822). Paspalic acid is then further converted to D-lysergic acid (PubMed:15904941). Ergopeptines are assembled from D-lysergic acid and three different amino acids by the D-lysergyl-peptide-synthetases composed each of a monomudular and a trimodular nonribosomal peptide synthetase subunit (PubMed:14700635, PubMed:15904941). LpsB and lpsC encode the monomodular subunits responsible for D-lysergic acid activation and incorporation into the ergopeptine backbone (PubMed:14700635). LpsA1 and A2 subunits encode the trimodular nonribosomal peptide synthetase assembling the tripeptide portion of ergopeptines (PubMed:14700635). LpsA1 is responsible for formation of the major ergopeptine, ergotamine, and lpsA2 for alpha-ergocryptine, the minor ergopeptine of the total alkaloid mixture elaborated by C.purpurea (PubMed:17560817, PubMed:19139103). D-lysergyl-tripeptides are assembled by the nonribosomal peptide synthetases and released as N-(D-lysergyl-aminoacyl)-lactams (PubMed:24361048). Cyclolization of the D-lysergyl-tripeptides is performed by the Fe(2+)/2-ketoglutarate-dependent dioxygenase easH which introduces a hydroxyl group into N-(D-lysergyl-aminoacyl)-lactam at alpha-C of the aminoacyl residue followed by spontaneous condensation with the terminal lactam carbonyl group (PubMed:24361048).
  Evidence for the pathway: curator inference (PMID:15904941)
Member: D-lysergyl-peptide-synthetase subunit 2, gene lpsB, UniProt M1W600, EC 2.3.1.-
  Function: D-lysergyl-peptide-synthetase subunit 2; part of the gene cluster that mediates the biosynthesis of fungal ergot alkaloid (PubMed:10071219, PubMed:14700635, PubMed:14732265, PubMed:15904941, PubMed:17308187, PubMed:17720822). DmaW catalyzes the first step of ergot alkaloid biosynthesis by condensing dimethylallyl diphosphate (DMAP) and tryptophan to form 4-dimethylallyl-L-tryptophan (PubMed:14732265). The second step is catalyzed by the methyltransferase easF that methylates 4-dimethylallyl-L-tryptophan in the presence of S-adenosyl-L-methionine, resulting in the formation of 4-dimethylallyl-L-abrine (By similarity). The catalase easC and the FAD-dependent oxidoreductase easE then transform 4-dimethylallyl-L-abrine to chanoclavine-I which is further oxidized by easD in the presence of NAD(+), resulting in the formation of chanoclavine-I aldehyde (PubMed:20118373, PubMed:21409592). Agroclavine dehydrogenase easG then mediates the conversion of chanoclavine-I aldehyde to agroclavine via a non-enzymatic adduct reaction: the substrate is an iminium intermediate that is formed spontaneously from chanoclavine-I aldehyde in the presence of glutathione (PubMed:20735127, PubMed:21494745). The presence of easA is not required to complete this reaction (PubMed:21494745). Further conversion of agroclavine to paspalic acid is a two-step process involving oxidation of agroclavine to elymoclavine and of elymoclavine to paspalic acid, the second step being performed by the elymoclavine oxidase cloA (PubMed:16538694, PubMed:17720822). Paspalic acid is then further converted to D-lysergic acid (PubMed:15904941). Ergopeptines are assembled from D-lysergic acid and three different amino acids by the D-lysergyl-peptide-synthetases composed each of a monomudular and a trimodular nonribosomal peptide synthetase subunit (PubMed:14700635, PubMed:15904941). LpsB and lpsC encode the monomodular subunits responsible for D-lysergic acid activation and incorporation into the ergopeptine backbone (PubMed:14700635). LpsA1 and A2 subunits encode the trimodular nonribosomal peptide synthetase assembling the tripeptide portion of ergopeptines (PubMed:14700635). LpsA1 is responsible for formation of the major ergopeptine, ergotamine, and lpsA2 for alpha-ergocryptine, the minor ergopeptine of the total alkaloid mixture elaborated by C.purpurea (PubMed:17560817, PubMed:19139103). D-lysergyl-tripeptides are assembled by the nonribosomal peptide synthetases and released as N-(D-lysergyl-aminoacyl)-lactams (PubMed:24361048). Cyclolization of the D-lysergyl-tripeptides is performed by the Fe(2+)/2-ketoglutarate-dependent dioxygenase easH which introduces a hydroxyl group into N-(D-lysergyl-aminoacyl)-lactam at alpha-C of the aminoacyl residue followed by spontaneous condensation with the terminal lactam carbonyl group (PubMed:24361048).
  Evidence for the pathway: experimental (PMID:19139103)
Member: D-lysergyl-peptide-synthetase subunit 3, gene lpsC, UniProt M1VVW6, EC 2.3.1.-
  Function: D-lysergyl-peptide-synthetase subunit 3; part of the gene cluster that mediates the biosynthesis of fungal ergot alkaloid (PubMed:14700635, PubMed:14732265, PubMed:15904941, PubMed:17308187, PubMed:17720822). DmaW catalyzes the first step of ergot alkaloid biosynthesis by condensing dimethylallyl diphosphate (DMAP) and tryptophan to form 4-dimethylallyl-L-tryptophan (PubMed:14732265). The second step is catalyzed by the methyltransferase easF that methylates 4-dimethylallyl-L-tryptophan in the presence of S-adenosyl-L-methionine, resulting in the formation of 4-dimethylallyl-L-abrine (By similarity). The catalase easC and the FAD-dependent oxidoreductase easE then transform 4-dimethylallyl-L-abrine to chanoclavine-I which is further oxidized by easD in the presence of NAD(+), resulting in the formation of chanoclavine-I aldehyde (PubMed:20118373, PubMed:21409592). Agroclavine dehydrogenase easG then mediates the conversion of chanoclavine-I aldehyde to agroclavine via a non-enzymatic adduct reaction: the substrate is an iminium intermediate that is formed spontaneously from chanoclavine-I aldehyde in the presence of glutathione (PubMed:20735127, PubMed:21494745). The presence of easA is not required to complete this reaction (PubMed:21494745). Further conversion of agroclavine to paspalic acid is a two-step process involving oxidation of agroclavine to elymoclavine and of elymoclavine to paspalic acid, the second step being performed by the elymoclavine oxidase cloA (PubMed:16538694, PubMed:17720822). Paspalic acid is then further converted to D-lysergic acid (PubMed:15904941). Ergopeptines are assembled from D-lysergic acid and three different amino acids by the D-lysergyl-peptide-synthetases composed each of a monomudular and a trimodular nonribosomal peptide synthetase subunit (PubMed:14700635, PubMed:15904941). LpsB and lpsC encode the monomodular subunits responsible for D-lysergic acid activation and incorporation into the ergopeptine backbone (PubMed:14700635). LpsA1 and A2 subunits encode the trimodular nonribosomal peptide synthetase assembling the tripeptide portion of ergopeptines (PubMed:14700635). LpsA1 is responsible for formation of the major ergopeptine, ergotamine, and lpsA2 for alpha-ergocryptine, the minor ergopeptine of the total alkaloid mixture elaborated by C.purpurea (PubMed:17560817, PubMed:19139103). D-lysergyl-tripeptides are assembled by the nonribosomal peptide synthetases and released as N-(D-lysergyl-aminoacyl)-lactams (PubMed:24361048). Cyclolization of the D-lysergyl-tripeptides is performed by the Fe(2+)/2-ketoglutarate-dependent dioxygenase easH which introduces a hydroxyl group into N-(D-lysergyl-aminoacyl)-lactam at alpha-C of the aminoacyl residue followed by spontaneous condensation with the terminal lactam carbonyl group (PubMed:24361048).
  Evidence for the pathway: experimental (PMID:19139103)

Pathway: ergot alkaloid biosynthesis (alkaloid biosynthesis) in Claviceps purpurea (strain 20.1) (Ergot fungus) (Sphacelia segetum).
